Regulon: PaaR regulon
Organism: Streptomyces griseus subsp. griseus NBRC 13350
Source: RegPrecise 3
Regulator type: Transcription factor
Regulation mode: repressor
Size: 11 genes in 5 operons
Method: comparative genomics reconstruction; positions are relative to the first gene's start codon
Biological process: Phenylacetic acid degradation
Effector: Phenylacetyl-CoA
Regulator family: TetR
Regulator locus tag: SGR_3746
Regulog: PaaR - Actinobacteria

Regulated operons:
- paaR. Site: AGTAACCGAACGATCGGTCGGG at -106 (score 6). Genes: paaR (SGR_3746): Transcriptional regulator of phenylacetic acid degradation, TetR family.
- paaK. Site: ATCGACCGAATGATCGGTCGCC at -77 (score 5). Genes: paaK (SGR_6814): Phenylacetate-coenzyme A ligase (EC 6.2.1.30).
- paaA-paaB-paaC-paaD-paaE. Site: AGGAACCGAACGATCGGTCGGT at -34 (score 6.1). Genes: paaA (SGR_3741): Phenylacetate-CoA oxygenase, PaaA subunit; paaB (SGR_3740): Phenylacetate-CoA oxygenase, PaaB subunit; paaC (SGR_3739): Phenylacetate-CoA oxygenase, PaaC subunit; paaD (SGR_3738): Phenylacetate-CoA oxygenase, PaaD subunit; paaE (SGR_3737): Probable phenylacetic acid degradation NADH oxidoreductase paaE (EC 1.-.-.-).
- bkdA-bkdB-bkdC. Site: CGCGACCGAACAATCGGTAGGT at -127 (score 5.6). Genes: bkdA (SGR_3748): Branched-chain alpha-keto acid dehydrogenase, E1 component, alpha subunit (EC 1.2.4.4); bkdB (SGR_3749): Branched-chain alpha-keto acid dehydrogenase, E1 component, beta subunit (EC 1.2.4.4); bkdC (SGR_3750): Dihydrolipoamide acyltransferase component of branched-chain alpha-keto acid dehydrogenase complex (EC 2.3.1.168).
- paaZ. Site: CCCGACCGATCGTTCGGTTACT at -72 (score 5.2). Genes: paaZ (SGR_3745): Aldehyde dehydrogenase (EC 1.2.1.3), PaaZ.
